One subsystem of iCHOv1_DG44, a genome-scale metabolic model of Cricetulus griseus: 1 reaction.
The model file names no subsystems; reactions are grouped by the subsystem or pathway that their identifiers have in BiGG, VMH, KEGG or MetaCyc, so a group may be only a fragment of its pathway.

1. Gamma glutamyltransferase, EC 3.4.19.13
   Reduced glutathione + H2O <=> Cys Gly + L-Glutamate  (extracellular space)
   Rhea 28809, 28808; KEGG R00494; MetaNetX MNXR100136

Subsystem: Amino acids and related molecules